SynGO synapse annotation of Vps35
Organism: Drosophila melanogaster
Type: Gene Ontology causal activity model
Rationale: From Results section: "Ultrastructural analysis of dVps35-deficient boutons revealed that SVs decreased in number and increased in size (Fig. 3A and B, Supplementary Material, Fig. S3A). The appearance of cisternal structures also increased in the periactive zones (Fig. 3A and B), which was likely to derive from larger endocytic vesicles (Fig. 3C and D)." (...) "The complementary expression of dVps35 WT but not DN in dVps35-deficient flies almost rescued these SV phenotypes (Fig. 3A and B)." "The loss of dVps35 impaired spontaneous endocytosis at synapse boutons and reduced the amount of SV reserve pools, phenotypes that were rescued by the introduction of dVps35 WT but not DN (Fig. 3E and F, Supplementary Material, Fig. S3B)." (...) "dVps35 heterozygous mutation and DA neuron-specific dVps35 knockdown both exhibit defects in SV release (Supplementary Material, Fig. S3C), which were again rescued by the expression of dVps35 WT but not DN (Supplementary Material, Fig. S3C)." "...the miniature excitatory junction potential (mEJP) amplitude was increased by loss of dVps35 (Fig. 4A)" (...) "The quantal content, which represents the amount of neurotransmitter released from presynapses, was decreased in dVps35 animals (Fig. 4C)." "Spike amplitudes were mildly decreased during 10-min stimulations in dVps35+/+ larvae, which indicated that SV regeneration was achieved effectively. Loss of a copy of dVps35 caused a larger reduction ratio. The introduction of dVps35 WT at the endogenous level rescued this defect, whereas the introduction of dVps35 DN under the same condition appeared less stable in proteins and did not rescue the EJP reduction of dVps35+/- flies". Experimental description: From M&M section: "Drosophila Vps35 (dVps35, provided by Drs. V.I. Korolchuk and C.J. O'Kane) (26) and hVps35 (provided by Dr. M. Farrer) (36) were subcloned into the pUAST vector, and UAS-dVps35 and hVps35 transgenic lines were generated in the w-background. dVps35MH20 or dVps351 was used as a null mutant allele of dVps35. All other fly stocks and GAL4 lines used in this study were obtained from the Bloomington Drosophila Stock Center, the Kyoto Stock Center, the FlyORF, and the Vienna Drosophila RNAi Center"
Gene products: Vps35

Annotated activities:
1. activity of Vps35 [confocal microscopy, electron microscopy, fluorescence recovery after photobleaching, immunodetection assay, knockout, over expression analysis, patch-clamp recording: PMID 28482024]
   part of: regulation of synaptic vesicle endocytosis (occurs in dopaminergic synapse) [PMID 28482024]

2. activity of Vps35 [confocal microscopy, electron microscopy, fluorescence recovery after photobleaching, immunodetection assay, knockout, over expression analysis, patch-clamp recording: PMID 28482024]
   part of: regulation of synaptic vesicle endocytosis (occurs in neuromuscular junction) [PMID 28482024]